H2AC6 (Homo sapiens): relations recorded in Comparative Toxicogenomics Database
This database curates links between chemicals and genes. Its gene-to-gene pairs are inferred by rule, often only because both genes are linked to the same chemical, so the cited papers may not show a direct effect.

H2AC6 has its expression controlled by NOG [PMID 27188386]; PIK3CA [PMID 20453058].
H2AC6 is affected by (+)-catechin [PMID 24763279]; (-)-demecolcine [PMID 23649840]; (-)-epigallocatechin 3-gallate [PMID 22079256]; 14-Deoxy-11,12-didehydroandrographolide [PMID 22101062]; 17beta-estradiol [PMID 16474171]; 2-methylcholine [PMID 21179406]; 3,4-dichloroaniline [PMID 24172598]; AM-251 [PMID 16500647]; Arsenic [PMID 25304211, 32525701]; Arsenic Trioxide [PMID 26705709]; BKM120 [PMID 36139627]; Copper [PMID 20971185]; Delta(9)-tetrahydrocannabinol [PMID 18454173, 21542829]; Enterolactone [PMID 19167446]; N(alpha)-methyl-L-tryptophan [PMID 31054353]; N-methyl-4-phenylpyridinium [PMID 24810058]; Resveratrol [PMID 19167446]; Vincristine [PMID 23649840]; Zinc deficiency [PMID 18593933]; acrolein [PMID 32699268]; aflatoxin B1 [PMID 27153756]; aflatoxin M1 [PMID 30928695]; all-trans-retinoic acid [PMID 7501971, 16788091, 17185360, 17428788, 17761849, 17851529 and 4 more]; alpha-pinene [PMID 32699268]; amphotericin B [PMID 28534445].
H2AC6 is affected by antimycin A [PMID 33512557]; aristolochic acid A [PMID 33212167]; azaspiracid [PMID 28939011]; belinostat [PMID 27188386]; benzo[a]pyrene [PMID 26238291]; benzo[a]pyrene diol epoxide I [PMID 17944540, 20018196, 20382639]; berberine [PMID 27311644]; bisphenol A [PMID 16474171, 29275510, 30903817, 36232920]; cadmium dichloride [PMID 12634122]; cisplatin [PMID 27392435]; cobalt dichloride [PMID 19376846]; copper(II) sulfate [PMID 19549813]; coumestrol [PMID 19167446]; crocidolite asbestos [PMID 18687144]; decabromodiphenyl ether [PMID 24834073]; deguelin [PMID 33512557]; dichromium trioxide [PMID 12634122]; dicrotophos [PMID 28302478]; dieldrin [PMID 31068361]; dimethyl sulfoxide [PMID 24834073]; dinophysistoxin 1 [PMID 28939011]; diuron [PMID 24172598]; dorsomorphin [PMID 27188386]; doxorubicin [PMID 29803840]; entinostat [PMID 26272509, 27188386].
H2AC6 is affected by fenpyroximate [PMID 33512557]; formaldehyde [PMID 23649840]; gamma-linolenic acid [PMID 20664735]; genistein [PMID 16474171]; hydroquinone O-beta-D-glucopyranoside [PMID 17103032]; irinotecan [PMID 15956246]; iron dichloride [PMID 35984750]; kojic acid [PMID 16595896]; lead diacetate [PMID 12634122]; leflunomide [PMID 28988120]; mercury dibromide [PMID 26272509, 27188386]; methyl methanesulfonate [PMID 23649840]; methylisothiazolinone [PMID 31629900]; okadaic acid [PMID 28939011]; ozone [PMID 32699268]; paracetamol [PMID 21420995]; pentanal [PMID 26079696]; perfluorooctanoic acid [PMID 36326898]; phenylmercury acetate [PMID 26272509, 27188386]; polychlorobiphenyl [PMID 16474171]; potassium chromate [PMID 22079256]; propanal [PMID 26079696]; pyrimidifen [PMID 33512557]; quercetin [PMID 15309432]; silicon dioxide [PMID 23806026, 25895662].
H2AC6 is affected by sodium arsenite [PMID 12634122, 24516582]; sodium dichromate [PMID 17685462]; sotorasib [PMID 36139627]; sunitinib [PMID 31533062]; tebufenpyrad [PMID 33512557]; thapsigargin [PMID 22378314]; thifluzamide [PMID 33512557]; trametinib [PMID 36139627]; trichostatin A [PMID 24935251, 26272509, 27188386]; tunicamycin [PMID 22378314]; urethane [PMID 28818685]; valproic acid [PMID 23179753, 24383497, 24935251, 26272509, 27188386, 28001369]; volatile organic compound [PMID 32699268]; vorinostat [PMID 27188386]; zoledronic acid [PMID 24714768].